MNXR164075: polymannosyl GlcNAc-diphospho-ditrans,octacis-undecaprenol 2,3-alpha-mannosylpolymerase

Reaction: 2 GDP + alpha-D-Man-(1->2)-alpha-D-Man-(1->2)-[alpha-D-Man-(1->3)-alpha-D-Man-(1->3)-alpha-D-Man-(1->2)-alpha-D-Man-(1->2)]n-alpha-D-Man-(1->3)-alpha-D-Man-(1->3)-alpha-D-Man-(1->3)-alpha-D-GlcNAc-PP-Und = 2 GDP-alpha-D-mannose + [alpha-D-Man-(1->3)-alpha-D-Man-(1->3)-alpha-D-Man-(1->2)-alpha-D-Man-(1->2)]n-alpha-D-Man-(1->3)-alpha-D-Man-(1->3)-alpha-D-Man-(1->3)-alpha-D-GlcNAc-PP-Und
Not balanced or not checked.
Compounds:
- GDP (MNXM1103285; chebi:58189), C10H12N5O11P2, charge -3, SMILES NC1=NC2=C(N=CN2[C@@H]2O[C@H](COP(=O)([O-])OP(=O)([O-])[O-])[C@@H](O)[C@H]2O)C(=O)N1
- alpha-D-Man-(1->2)-alpha-D-Man-(1->2)-[alpha-D-Man-(1->3)-alpha-D-Man-(1->3)-alpha-D-Man-(1->2)-alpha-D-Man-(1->2)]n-alpha-D-Man-(1->3)-alpha-D-Man-(1->3)-alpha-D-Man-(1->3)-alpha-D-GlcNAc-PP-Und (MNXM728943; metacycM:CPD-15547), C165H273NO98P2*, charge -2, SMILES CC(=O)N[C@H]1[C@@H](OP(=O)([O-])OP(=O)([O-])OC/C=C(/C)CC/C=C(/C)CC/C=C(/C)CC/C=C(/C)CC/C=C(/C)CC/C=C(/C)CC/C=C(/C)CC/C=C(/C)CC/C=C(\C)CC/C=C(\C)CCC=C(C)C)O[C@H](CO)[C@@H](O)[C@@H]1O[C@H]1O[C@H](CO)[C@@H](O)[C@H](O[C@H]2O[C@H](CO)[C@@H](O)[C@H](O[C@H]3O[C@H](CO)[C@@H](O)[C@H](O)[C@@H]3O[C@H]3O[C@H](CO)[C@@H](O)[C@H](O)[C@@H]3O[C@H]3O[C@H](CO)[C@@H](O)[C@H](O[C@H]4O[C@H](CO)[C@@H](O)[C@H](O[C@H]5O[C@H](CO)[C@@H](O)[C@H](O)[C@@H]5O[C@H]5O[C@H](CO)[C@@H](O)[C@H](O)[C@@H]5O[C@H]5O[C@H](CO)[C@@H](O)[C@H](O[C@H]6O[C@H](CO)[C@@H](O)[C@H](O[C@H]7O[C@H](CO)[C@@H](O)[C@H](O)[C@@H]7O[C@H]7O[C@H](CO)[C@@H](O)[C@H](O)[C@@H]7O[C@H]7O[C@H](CO)[C@@H](O)[C@H](O[C@H]8O[C@H](CO)[C@@H](O)[C@H](O[C@H]9O[C@H](CO)[C@@H](O)[C@H](O)[C@@H]9O[*]O[C@H]9O[C@H](CO)[C@@H](O)[C@H](O)[C@@H]9O[C@H]9O[C@H](CO)[C@@H](O)[C@H](O)[C@@H]9O)[C@@H]8O)[C@@H]7O)[C@@H]6O)[C@@H]5O)[C@@H]4O)[C@@H]3O)[C@@H]2O)[C@@H]1O
- GDP-alpha-D-mannose (MNXM1104188; chebi:57527), C16H23N5O16P2, charge -2, SMILES NC1=NC2=C(N=CN2[C@@H]2O[C@H](COP(=O)([O-])OP(=O)([O-])O[C@H]3O[C@H](CO)[C@@H](O)[C@H](O)[C@@H]3O)[C@@H](O)[C@H]2O)C(=O)N1
- [alpha-D-Man-(1->3)-alpha-D-Man-(1->3)-alpha-D-Man-(1->2)-alpha-D-Man-(1->2)]n-alpha-D-Man-(1->3)-alpha-D-Man-(1->3)-alpha-D-Man-(1->3)-alpha-D-GlcNAc-PP-Und (MNXM743812; metacycM:CPD-20071), C153H252NO87P2*, charge -2, SMILES [*]O[C@@H]1[C@@H](O[C@@H]2[C@H](O)[C@@H](O[C@@H]3[C@H](O)[C@@H](O[C@@H]4[C@@H](O[C@@H]5[C@@H](O[C@@H]6[C@H](O)[C@@H](O[C@@H]7[C@H](O)[C@@H](O[C@@H]8[C@@H](O[C@@H]9[C@@H](O[C@@H]%10[C@H](O)[C@@H](O[C@@H]%11[C@H](O)[C@@H](O[C@@H]%12[C@@H](O[C@@H]%13[C@@H](O[C@@H]%14[C@H](O)[C@@H](O[C@@H]%15[C@H](O)[C@@H](O[C@H]%16[C@H](O)[C@@H](CO)O[C@H](OP(=O)([O-])OP(=O)([O-])OC/C=C(/C)CC/C=C(/C)CC/C=C(/C)CC/C=C(/C)CC/C=C(/C)CC/C=C(/C)CC/C=C(/C)CC/C=C(/C)CC/C=C(\C)CC/C=C(\C)CCC=C(C)C)[C@@H]%16NC(C)=O)O[C@H](CO)[C@H]%15O)O[C@H](CO)[C@H]%14O)O[C@H](CO)[C@@H](O)[C@@H]%13O)O[C@H](CO)[C@@H](O)[C@@H]%12O)O[C@H](CO)[C@H]%11O)O[C@H](CO)[C@H]%10O)O[C@H](CO)[C@@H](O)[C@@H]9O)O[C@H](CO)[C@@H](O)[C@@H]8O)O[C@H](CO)[C@H]7O)O[C@H](CO)[C@H]6O)O[C@H](CO)[C@@H](O)[C@@H]5O)O[C@H](CO)[C@@H](O)[C@@H]4O)O[C@H](CO)[C@H]3O)O[C@H](CO)[C@H]2O)O[C@H](CO)[C@@H](O)[C@@H]1O
EC numbers: 2.4.1.371 (polymannosyl GlcNAc-diphospho-ditrans,octacis-undecaprenol 2,3-alpha-mannosylpolymerase)

The same reaction in each source database:
- MetaCyc RXN-18776: 2 GDP-alpha-D-mannose + [alpha-D-Man-(1->3)-alpha-D-Man-(1->3)-alpha-D-Man-(1->2)-alpha-D-Man-(1->2)]n-alpha-D-Man-(1->3)-alpha-D-Man-(1->3)-alpha-D-Man-(1->3)-alpha-D-GlcNAc-PP-Und => alpha-D-Man-(1->2)-alpha-D-Man-(1->2)-[alpha-D-Man-(1->3)-alpha-D-Man-(1->3)-alpha-D-Man-(1->2)-alpha-D-Man-(1->2)]n-alpha-D-Man-(1->3)-alpha-D-Man-(1->3)-alpha-D-Man-(1->3)-alpha-D-GlcNAc-PP-Und + 2 GDP + 2 H+
- ModelSEED rxn43752: 2 GDP-mannose + CPD-20071 = 2 GDP + 2 H+ + alpha-D-Man-(1->2)-alpha-D-Man-(1->2)-[alpha-D-Man-(1->3)-alpha-D-Man-(1->3)-alpha-D-Man-(1->2)-alpha-D-Man-(1->2)]n-alpha-D-Man-(1->3)-alpha-D-Man-(1->3)-alpha-D-Man-(1->3)-alpha-D-GlcNAc-diphospho-ditrans,octacis-undecaprenol
